PAX3
Type: protein
Organism: Homo sapiens
Identifier: P23760
Protein name: Paired box protein Pax-3

Curated causal relations that act on it:
WWTR1 (WW domain-containing transcription regulator protein 1) up-regulates PAX3 by binding.
  Evidence (PMID 16300735; Mus musculus, C2C12 cell, myoblast): These results indicate that pax3 specifically interacts with taz both in vitro and in vivo.

BRAF (Serine/threonine-protein kinase B-raf) up-regulates the activity of PAX3 by phosphorylation at Ser205 (APQSDEGsDIDSEPD).
  Evidence (PMID 27906130; Homo sapiens): BRAF activates PAX3 to control muscle precursor cell migration during forelimb muscle development. We found that BRAF clearly induced phosphorylation of PAX3 at Ser205 in both cell types (XREF_FIG).

CDK4 (Cyclin-dependent kinase 4) up-regulates the activity of PAX3 by phosphorylation at Ser430 (TTVSASCsQRLDHMK).
  Evidence (PMID 23469153; Homo sapiens): In summary, our study showed that Cdk4 phosphorylates and activates PAX3-FOXO1, thereby promoting its oncogenic function. These findings suggest that Cdk4 phosphorylates the Ser 430 residue of PAX3-FOXO1 in vitro .

GSK3B (Glycogen synthase kinase-3 beta) up-regulates the quantity of PAX3 by phosphorylation at Ser205 (APQSDEGsDIDSEPD), Ser197 (GILSERAsAPQSDEG), Ser201 (ERASAPQsDEGSDID).
  Evidence (PMID 22679108; Homo sapiens): The ubiquitously expressed CK2 often provides the priming phosphorylation for GSK-3, however, we found that GSK-3beta alone was sufficient to phosphorylate PAX3 at both Ser205 and Ser197 and Ser201 in-vitro.

CREB1 (Cyclic AMP-responsive element-binding protein 1) increases the expression of PAX3 by transcriptional regulation (indirect).
  Evidence (PMID 21902831; Homo sapiens, skeletal muscle): Chen et al. showed that phosphorylated creb is present at high levels in cells of the dermomyotome that express pax3, myod and myf5 and that this phosphorylation is critical for the induction of these genes.

RAD23B (Lysine-specific demethylase RAD23B) down-regulates the activity of PAX3 by binding.
  Evidence (PMID 17662948; in vitro): Monoubiquitinated Pax3 was shuttled to the intrinsic proteasomal protein S5a by interacting specifically with the ubiquitin-binding protein Rad23B.